1,2-dihexanoylglycerol + octadecanoyl-CoA = 1,2-dihexanoyl-3-octadecanoylglycerol + CoA
Rhea reaction RHEA:68204

Left side:
- 1,2-dihexanoylglycerol: CHEBI:177077; formula C15H28O5, charge 0; SMILES CCCCCC(=O)OCC(CO)OC(=O)CCCCC
- octadecanoyl-CoA [stearoyl-CoA(4−)]: CHEBI:57394; formula C39H66N7O17P3S, charge -4; SMILES CCCCCCCCCCCCCCCCCC(=O)SCCNC(=O)CCNC(=O)[C@H](O)C(C)(C)COP(=O)([O-])OP(=O)([O-])OC[C@H]1O[C@@H](n2cnc3c(N)ncnc32)[C@H](O)[C@@H]1OP(=O)([O-])[O-]
Right side:
- 1,2-dihexanoyl-3-octadecanoylglycerol [1,2-dicaproyl-3-stearoylglycerol]: CHEBI:177080; formula C33H62O6, charge 0; SMILES CCCCCCCCCCCCCCCCCC(=O)OCC(COC(=O)CCCCC)OC(=O)CCCCC
- CoA [coenzyme A(4−)]: CHEBI:57287; formula C21H32N7O16P3S, charge -4; SMILES CC(C)(COP(=O)([O-])OP(=O)([O-])OC[C@H]1O[C@@H](n2cnc3c(N)ncnc32)[C@H](O)[C@@H]1OP(=O)([O-])[O-])[C@@H](O)C(=O)NCCC(=O)NCCS
Reaction SMILES (left to right): CCCCCC(=O)OCC(CO)OC(=O)CCCCC.CCCCCCCCCCCCCCCCCC(=O)SCCNC(=O)CCNC(=O)[C@H](O)C(C)(C)COP(=O)([O-])OP(=O)([O-])OC[C@H]1O[C@@H](N2C=NC3=C2N=CN=C3N)[C@H](O)[C@@H]1OP(=O)([O-])[O-]>>CCCCCCCCCCCCCCCCCC(=O)OCC(COC(=O)CCCCC)OC(=O)CCCCC.CC(C)(COP(=O)([O-])OP(=O)([O-])OC[C@H]1O[C@@H](N2C=NC3=C2N=CN=C3N)[C@H](O)[C@@H]1OP(=O)([O-])[O-])[C@@H](O)C(=O)NCCC(=O)NCCS
Status: approved, chemically balanced.
Specific form of: a 1,2-diacylglycerol + a fatty acyl-CoA = a triacylglycerol + CoA (RHEA:68120)

Enzymes curated in Swiss-Prot (2 proteins, 1 organisms):
- Arabidopsis thaliana (Mouse-ear cress): PES2, Phytyl ester synthase 2, chloroplastic (Q9LW26; physiological direction left-to-right; experimental; PMID:22623494); PES1, Phytyl ester synthase 1, chloroplastic (Q9ZVN2; physiological direction left-to-right; experimental; PMID:22623494)

Literature: PMID:22623494
